L-Aspartate (cpd00041) in ModelSEED biochemistry

formula C4H6NO4, charge -1, mass 132.0; SMILES [NH3+][C@@H](CC(=O)[O-])C(=O)[O-]; InChIKey CKLJMWTZIZZHCS-REOHCLBHSA-M

Synonyms: (2S)-2-ammoniobutanedioate; (2S)-2-ammoniosuccinate; 2-Aminosuccinic acid; D; L-Asp; L-Aspartic acid; L-asp; L-aspartate(1-)

KEGG C00049; MetaCyc L-ASPARTATE; ChEBI 29991; BiGG asp__L

Formed in:
- Oxaloacetate + Glycine <=> Glyoxalate + L-Aspartate (rxn00276, EC 2.6.1.35)
- Oxaloacetate + L-Alanine <=> Pyruvate + L-Aspartate (rxn00282, EC 2.6.1.12)
- H2O + 2 H+ + N-Carbamoyl-L-aspartate => CO2 + NH3 + L-Aspartate (rxn00341, EC 3.5.1.7)
- H2O + L-Asparagine <=> NH3 + L-Aspartate (rxn00342, EC 3.5.1.1, 3.5.1.38)
- 2 H2O + L-3-Cyanoalanine <=> NH3 + L-Aspartate (rxn00343, EC 3.5.5.4)
- H2O + N-Acetyl-L-aspartate <=> Acetate + L-Aspartate (rxn00345, EC 3.5.1.15)
- H2O + N-Formyl-L-aspartate <=> L-Aspartate + Formate (rxn00376, EC 3.5.1.15, 3.5.1.8)
- H2O + H+ + N-Acyl-L-aspartate <=> L-Aspartate + Carboxylic acid (rxn00390, EC 3.5.1.15)
- H2O + N-Amidino-L-aspartate => L-Aspartate + Urea (rxn00563, EC 3.5.3.14)
- Oxaloacetate + PM <=> L-Aspartate + Pyridoxal (rxn01254, EC 2.6.1.31)
- Oxaloacetate + Pretyrosine <=> L-Aspartate + Prephenate (rxn01270, EC 2.6.1.57, 2.6.1.78)
- H2O + N4-(Acetyl-beta-D-glucosaminyl)asparagine => L-Aspartate + H+ + N-Acetyl-beta-D-glucosaminylamine (rxn02452, EC 3.5.1.26)
- NADPH + H+ + Iminoaspartate => NADP + L-Aspartate (rxn05117, EC 1.4.1.21)
- NADH + H+ + Iminoaspartate => NAD + L-Aspartate (rxn05119, EC 1.4.1.21)
- H2O [inside] + ATP [inside] + L-Aspartate [outside] => ADP [inside] + Phosphate [inside] + L-Aspartate [inside] + H+ [inside] (rxn05152, EC 3.6.3.21)
- L-Aspartate [outside] + H+ [outside] <=> L-Aspartate [inside] + H+ [inside] (rxn05217)
- FADH2 + Iminoaspartate => FAD + L-Aspartate (rxn05227)
- Iminoaspartate + Menaquinol 8 => L-Aspartate + Menaquinone 8 (rxn08167)
- L-Aspartate [outside] + 2 H+ [outside] <=> L-Aspartate [inside] + 2 H+ [inside] (rxn08169)
- L-Aspartate [inside] <=> L-Aspartate [outside] (rxn08170)
- FADH2 [inside] + Iminoaspartate [outside] => FAD [inside] + L-Aspartate [outside] (rxn09483)
- L-Glutamate [outside] + L-Aspartate [inside] <=> L-Glutamate [inside] + L-Aspartate [outside] (rxn09865)
- L-Aspartate [outside] + 3 H+ [outside] <=> L-Aspartate [inside] + 3 H+ [inside] (rxn10155)
- Vasicine => L-Aspartate + N-Acetylanthranilate (rxn12123)
- L-Aspartate [outside] + H+ [third compartment] <=> L-Aspartate [inside] + H+ [inside] (rxn12439)
- H2O + ala-L-asp-L <=> L-Alanine + L-Aspartate (rxn12633, EC 3.4.13.18)
- H2O + gly-asp-L <=> Glycine + L-Aspartate (rxn12637, EC 3.4.13.18)
- H2O + NAD + L-Aspartate4-semialdehyde => NADH + L-Aspartate + 2 H+ (rxn16646, EC 1.2.1.-, 1.2.1.M5)
- H2O + Dipeptides-With-Asp-At-N-Terminal <=> L-Aspartate + Amino-Acids-20 (rxn18048, EC 3.4.13.21)
- H2O + H+ + CPD-576 <=> L-Aspartate + Carboxylates (rxn19212, EC 3.5.1.15)
- H2O + 2-oxindole-3-acetyl-asp <=> L-Aspartate + 2-indolinone-3-acetate (rxn23844)
- H2O + IAA-Asp-N-Glc <=> L-Aspartate + IAA-N-Glc (rxn25355, EC 3.5.1.-)
- Succinate [inside] + L-Aspartate [outside] <=> Succinate [outside] + L-Aspartate [inside] (rxn29025)
- H2O + L-ala-L-asp <=> L-Alanine + L-Aspartate (rxn30237)
- L-3-Cyanoalanine => NH3 + L-Aspartate (rxn30587, EC 3.5.5.4-)
- Phosphate + H2O2 + Quinolinate => O2 + L-Aspartate + Glycerone-phosphate (rxn30755)
- L-Aspartate [inside] + Na+ [inside] <=> L-Aspartate [outside] + Na+ [outside] (rxn34357)
- H2O + CPD-12991 <=> L-Aspartate + Amino-Acids-20 (rxn40790, EC 3.4.19.5)
- H2O + Beta-Aspartyl-Peptides <=> L-Aspartate + N-Terminal amino acid (rxn41478)
- H2O + Peptide-with-N-terminal-Aspartate <=> L-Aspartate + N-Terminal amino acid (rxn42527, EC 3.4.11.21)
- Phosphate + H+ => L-Aspartate + Carbamoylphosphate (rxn46468, EC 2.1.3.2)
- H2O + H+ + N-acyl-L-aspartate <=> L-Aspartate + a carboxylate (rxn48651)
- L-Alanine [outside] + L-Aspartate [inside] <=> L-Alanine [inside] + L-Aspartate [outside] (rxn50143)
- Oxaloacetate + L-Kynurenine => H2O + L-Aspartate + Kynurenate (rxn56016)
- Oxaloacetate + L-Kynurenine <=> L-Aspartate + 4-(2-Aminophenyl)-2,4-dioxobutanoate (rxn56017)
- L-Glutamate [outside] + L-Aspartate [inside] + H+ [outside] <=> L-Glutamate [inside] + L-Aspartate [outside] + H+ [inside] (rxn56994)
- H2O + Angiotonin <=> L-Aspartate + Angiotensin III (rxn58560)
- L-Aspartate [outside] + Fumarate [inside] <=> L-Aspartate [inside] + Fumarate [outside] (rxn58629)
- H2O + L-Asp(4-L-Arg) <=> L-Aspartate + L-Arginine (rxn59543)
- H2O + Asp-Phe <=> L-Aspartate + L-Phenylalanine (rxn60012)
Consumed in:
- 2-Oxoglutarate + L-Aspartate <=> L-Glutamate + Oxaloacetate (rxn00260, EC 2.6.1.1)
- H2O + O2 + L-Aspartate => NH3 + H2O2 + Oxaloacetate (rxn00262, EC 1.4.3.16, 1.4.3.2)
- L-Aspartate + H+ => CO2 + L-Alanine (rxn00279, EC 4.1.1.12)
- ATP + L-Aspartate <=> ADP + 4-Phospho-L-aspartate (rxn00337, EC 2.7.2.4)
- O2 + L-Aspartate => H2O2 + Iminoaspartate (rxn00338, EC 1.4.3.16)
- ATP + NH3 + L-Aspartate <=> ADP + Phosphate + H+ + L-Asparagine (rxn00339, EC 6.3.1.4)
- ATP + NH3 + L-Aspartate <=> PPi + AMP + H+ + L-Asparagine (rxn00340, EC 6.3.1.1, 6.3.5.4)
- Acetyl-CoA + L-Aspartate <=> CoA + H+ + N-Acetyl-L-aspartate (rxn00344, EC 2.3.1.17)
- L-Aspartate + H+ => CO2 + beta-Alanine (rxn00346, EC 4.1.1.11, 4.1.1.15)
- L-Aspartate <=> NH3 + Fumarate (rxn00347, EC 3.5.1.38, 4.3.1.1)
- L-Aspartate <=> D-Aspartate (rxn00348, EC 5.1.1.13)
- L-Aspartate <=> alpha-Amino acid (rxn00349)
- H2O + ATP + L-Aspartate + L-Glutamine <=> PPi + AMP + L-Glutamate + H+ + L-Asparagine (rxn00416, EC 6.3.5.4)
- L-Aspartate + Phenylpyruvate <=> Oxaloacetate + L-Phenylalanine (rxn00494, EC 2.6.1.70)
- GTP + L-Aspartate + IMP <=> Phosphate + GDP + 2 H+ + Adenylosuccinate (rxn00838, EC 6.3.4.4)
- L-Aspartate + Carbamoylphosphate <=> Phosphate + H+ + N-Carbamoyl-L-aspartate (rxn01018, EC 2.1.3.2)
- ATP + L-Aspartate + Citrulline <=> PPi + AMP + H+ + L-Argininosuccinate (rxn01434, EC 6.3.4.5)
- ATP + L-Aspartate + 5'-Phosphoribosyl-4-carboxy-5-aminoimidazole => ADP + Phosphate + 2 H+ + SAICAR (rxn03147, EC 6.3.2.6)
- H2O + NAD + L-Aspartate <=> NADH + NH3 + Oxaloacetate + H+ (rxn04952, EC 1.4.1.21)
- H2O + NADP + L-Aspartate <=> NADPH + NH3 + Oxaloacetate + H+ (rxn04953, EC 1.4.1.21)
- 0.4928 L-Glutamate + 0.7723 Glycine + 0.5051 L-Alanine + 0.6114 L-Lysine + 0.2801 L-Aspartate + 0.3653 L-Arginine + 0.4928 L-Glutamine + 0.4091 L-Serine + 0.2145 L-Methionine + 0.1028 L-Tryptophan + 0.3329 L-Phenylalanine + 0.2097 L-Tyrosine + 0.1073 L-Cysteine + 0.6555 L-Leucine + 0.1546 L-Histidine + 0.3041 L-Proline + 0.2801 L-Asparagine + 0.5807 L-Valine + 0.3526 L-Threonine + 0.5107 L-Isoleucine <=> Protein (rxn05296)
- ATP + L-Aspartate + tRNA(Asn) <=> PPi + AMP + Asp-tRNA(Asn) (rxn06433, EC 6.1.1.23)
- ATP + L-Aspartate + tRNA(Asp) <=> PPi + AMP + H+ + L-Aspartyl-tRNA(Asp) (rxn06936, EC 6.1.1.12, 6.1.1.23)
- L-Aspartate + Ubiquinone-8 => Iminoaspartate + Ubiquinol-8 (rxn08166)
- L-Aspartate + Fumarate <=> Succinate + Iminoaspartate (rxn08168, EC 1.4.3.16)
- L-Aspartate + 4-methylthio 2-oxobutyrate <=> Oxaloacetate + L-Methionine (rxn09950)
- ATP + L-Aspartate + tRNA(Asp) <=> PPi + AMP + L-aspartyl-tRNA(asp) (rxn11115)
- ATP + L-Aspartate + L-Glutamine => PPi + AMP + L-Glutamate + L-Asparagine (rxn11214)
- 430.6 ATP + 3.6 L-Glutamate + 9.2 Glycine + 8.6 L-Alanine + 7.2 L-Lysine + 3.1 L-Aspartate + 4.1 L-Arginine + 6.4 L-Glutamine + 5.1 L-Serine + 2.5 L-Methionine + 1.7 L-Tryptophan + 3.8 L-Phenylalanine + 2.7 L-Tyrosine + 3.4 L-Cysteine + 8.7 L-Leucine + 1.5 L-Histidine + 3.5 L-Proline + 5.9 L-Asparagine + 7.2 L-Valine + 5.6 L-Threonine + 6.1 L-Isoleucine <=> 430.6 ADP + 430.6 Phosphate + 100 PROT (rxn11295)
- L-Aspartate + Menaquinone 7 <=> Iminoaspartate + mql7 (rxn13760)
- L-Aspartate + methylmenaquinone 7 <=> Iminoaspartate + methymenaquinol 7 (rxn13761)
- FAD + L-Aspartate + Glycerone-phosphate => 2 H2O + Phosphate + H+ + FADH2 + Quinolinate (rxn13812)
- L-Aspartate + 2-Oxo acid <=> Oxaloacetate + alpha-Amino acid (rxn14151, EC 2.6.1.-)
- ATP + L-Aspartate + [L-Asp(4-L-Arg)]n <=> ADP + Phosphate + H+ + [L-Asp(4-L-Arg)]n-L-Asp (rxn16435, EC 6.3.2.29)
- H2O + L-Aspartate + NAD-P-OR-NOP <=> NH3 + Oxaloacetate + H+ + NADH-P-OR-NOP (rxn17240, EC 1.4.1.21)
- ATP + L-Aspartate + ASX-tRNAs <=> PPi + AMP + H+ + ASPARTYL-ASX-TRNAS (rxn18994, EC 6.1.1.23)
- ATP + L-Aspartate + Cyanophycin <=> ADP + Phosphate + Cyanophycin-aspartate (rxn19006, EC 6.3.2.29)
- ATP + L-Aspartate + ASP-tRNAs <=> PPi + AMP + H+ + Charged-ASP-tRNAs (rxn19211, EC 6.1.1.12)
- O2 + L-Aspartate + Glycerone-phosphate => 2 H2O + Phosphate + H2O2 + H+ + Quinolinate (rxn20662)
- ATP + L-Aspartate + O-ureidohomoserine <=> PPi + AMP + H+ + canavaninosuccinate (rxn20795, EC 6.3.4.5)
- GTP + L-Aspartate + [(1R,2R,3S,4S)-4-{5-cyano-4-oxo-3H-pyrrolo[2,3-d]pyrimidin-7-yl}-2,3-dihydroxycyclopentyl]methyl phosphate <=> Phosphate + GDP + H+ + 2-({5-cyano-7-[(1S,2S,3R,4R)-2,3-dihydroxy-4-[(phosphonatooxy)methyl]cyclopentyl]-3H,4H-pyrrolo[2,3-d]pyrimidin-4-yl}amino)butanedioate (rxn22470, EC 6.3.4.-)
- ATP + L-Aspartate + Indoleacetate <=> PPi + AMP + H+ + IAA-Asp (rxn23822, EC 6.3.-.-)
- ATP + L-Aspartate + ASN-tRNAs <=> PPi + AMP + H+ + L-aspartyl-tRNAAsn (rxn26753, EC 6.1.1.-)
- ATP + L-Aspartate + Citrulline <=> PPi + AMP + H+ + N(omega)-(L-Arginino)succinate (rxn29991, EC 6.3.4.5)
- L-Aspartate + Indoleacetate <=> H2O + IAA-Asp (rxn30813)
- 0.378 L-Glutamate + 0.74 Glycine + 0.624 L-Alanine + 0.38 L-Lysine + 0.417 L-Aspartate + 0.319 L-Arginine + 0.529 L-Serine + 0.372 L-Methionine + 0.272 L-Tryptophan + 0.336 L-Phenylalanine + 0.307 L-Tyrosine + 0.423 L-Leucine + 0.358 L-Histidine + 0.483 L-Proline + 0.474 L-Valine + 0.467 L-Threonine + 0.423 L-Isoleucine + 0.231 L-Cystine <=> Amino acid (rxn31586)
- 1.527 L-Glutamate + 0.044 Glycine + 1.153 L-Alanine + 5.7e-05 L-Lysine + 0.414 L-Aspartate + 0.096 L-Arginine + 0.612 L-Serine + 0.123 L-Methionine + 0.004 L-Tryptophan + 0.313 L-Phenylalanine + 0.244 L-Tyrosine + 1.509 L-Leucine + 0.091 L-Histidine + 0.762 L-Proline + 0.249 L-Valine + 0.175 L-Threonine + 0.464 L-Isoleucine + 0.031 L-Cystine <=> Protein (rxn31601)
- L-Aspartate <=> L-Aspartate_biomass (rxn34276)
- ATP + L-Aspartate + 4-(beta-D-ribofuranosyl)hydroxybenzene 5'-phosphate <=> ADP + Phosphate + 2 H+ + 4-(beta-D-ribofuranosyl)-N-succinylaminobenzene 5'-phosphate (rxn44206)
- ATP + L-Aspartate + [L-4-(L-arginin-2-N-yl)aspartate]3 <=> ADP + Phosphate + H+ + cyanophycin primer-L-aspartate (rxn46365, EC 6.3.2.29)
- ATP + L-Aspartate + ASP-tRNAs <=> PPi + AMP (rxn47838, EC 6.1.1.12)
- L-Aspartate + 5-Guanidino-3-methyl-2-oxopentanoate <=> Oxaloacetate + 3-methylarginine (rxn48311)
- ATP + L-Aspartate + H+ <=> PPi + L-aspartol adenylate (rxn48320)
- ATP + L-Aspartate + [L-4-(L-arginin-2-N-yl)aspartate](n) <=> ADP + Phosphate + H+ + [L-4-(L-arginin-2-N-yl)aspartate](n)-L-aspartate (rxn48822)
- GTP + L-Aspartate + IMP <=> Phosphate + GDP + 2 H+ + N(6)-(1,2-dicarboxyethyl)-AMP (rxn49011)
- ATP + L-Aspartate + tRNA(Asx) <=> PPi + AMP + L-aspartyl-tRNA(Asx) (rxn49202)
- ATP + L-Aspartate + dGMP <=> ADP + Phosphate + 2 H+ + (2S)-2-amino-2'-deoxyadenylo-succinate (rxn56361)
- 3 NADPH + 3 O2 + L-Aspartate + H+ => 4 H2O + 3 NADP + 2-nitrobutanedioate (rxn56644)
- NADPH + O2 + L-Aspartate => H2O + NADP + (2S)-2-(hydroxyamino)butanedioic acid (rxn56646)
- 12 ATP + L-Glutamate + L-Lysine + L-Aspartate + Ornithine + L-Phenylalanine + L-Cysteine + L-Leucine + L-Histidine + L-Asparagine + 3 L-Isoleucine => H2O + 12 PPi + 12 AMP + 12 H+ + Bacitracin A (rxn56737)
- L-Aspartate + NAD-P-OR-NOP <=> H+ + Iminoaspartate + NADH-P-OR-NOP (rxn57108)
- 3 NADPH + 3 O2 + L-Aspartate + H+ => 4 H2O + 3 NADP + 2-nitrobutanedioate (rxn58582)